iCHOv1_DG44: genome-scale metabolic model of Cricetulus griseus
A model in the BiGG Models knowledgebase.

The model has 3942 reactions, 2751 metabolites and 1183 genes. Metabolites by compartment: cytosol 928, extracellular space 580, mitochondria 371, golgi apparatus 263, endoplasmic reticulum 213, lysosome 188, peroxisome/glyoxysome 131, nucleus 75, mitochondrial intermembrane 1, intermembrane space of mitochondria 1.
The model file names no subsystems; reactions are grouped by the subsystem or pathway that their identifiers have in BiGG, VMH, KEGG or MetaCyc, so a group may be only a fragment of its pathway.

Subsystems (reactions, genes):
- Transport, extracellular: 773, 134
- Extracellular exchange: 546, 0
- Transport, Mitochondrial: 248, 19
- Fatty acid oxidation: 147, 31
- Transport, Endoplasmic Reticular: 121, 7
- N-Glycan biosynthesis: 117, 52
- Transport, Peroxisomal: 99, 0
- Carnitine shuttle: 83, 6
- Nucleotide Salvage Pathway: 70, 79
- Reactions with no subsystem: 69, 10
- Nucleotides: 67, 30
- Transport, Lysosomal: 66, 1
- Transport, Golgi Apparatus: 60, 7
- Keratan sulfate degradation: 56, 13
- Sphingolipid metabolism: 51, 44
- Transport, Nuclear: 51, 0
- R Group Synthesis: 50, 0
- Inositol phosphate metabolism: 47, 58
- Keratan sulfate biosynthesis: 41, 16
- Steroid Metabolism: 36, 32
- Intracellular demand: 36, 0
- Folate Metabolism: 34, 20
- Fatty acid synthesis: 34, 12
- Glycerophospholipid metabolism: 33, 56
- VITAMIN A METABOLISM: 32, 10
- Alternate Carbon Metabolism: 29, 49
- Bile acid synthesis: 29, 5
- Cholesterol metabolism: 29, 16
- Arginine and proline metabolism: 27, 17
- Glycolysis / Gluconeogenesis: 27, 43
- EICOSANOID METABOLISM: 26, 16
- Heparan sulfate degradation: 26, 8
- PHOSPHATIDYLINOSITOL PHOSPHATE METABOLISM: 24, 6
- Chondroitin sulfate degradation: 24, 6
- Fatty acid activation: 22, 12
- Tryptophan metabolism: 22, 30
- Cofactor and Prosthetic Group Biosynthesis: 21, 19
- Tyrosine metabolism: 20, 17
- Valine, leucine, and isoleucine metabolism: 20, 24
- Purine and Pyrimidine Biosynthesis: 19, 16
- BLOOD GROUP SYNTHESIS: 19, 14
- Pyruvate metabolism: 19, 28
- Cysteine Metabolism: 18, 14
- Aminosugar metabolism: 18, 17
- Starch and sucrose metabolism: 18, 11
- Fatty acid elongation: 16, 4
- Transport: 15, 6
- Bile Acid Biosynthesis: 15, 9
- Fructose and mannose metabolism: 14, 16
- O-Glycan biosynthesis: 14, 27
- CYP Metabolism: 13, 21
- Glycine, serine and threonine metabolism: 13, 13
- Pyrimidine catabolism: 13, 3
- Purine catabolism: 13, 4
- UREA CYCLE: 13, 4
- Cell Envelope Biosynthesis: 12, 13
- Biotin metabolism: 12, 2
- Dietary fiber binding: 12, 0
- Pentose phosphate pathway: 11, 8
- Ubiquinone Biosynthesis: 10, 1
- N-Glycan Degradation: 10, 12
- Glutamate metabolism: 9, 5
- Triacylglycerol Synthesis: 9, 24
- Citric Acid Cycle: 9, 11
- Urea cycle/amino group metabolism: 8, 10
- Lysine metabolism: 8, 2
- Pentose and glucuronate interconversions: 8, 2
- Alanine and Aspartate Metabolism: 7, 9
- Citrate cycle (TCA cycle): 7, 5
- Steroid biosynthesis: 7, 8
- COA SYNTHESIS: 7, 0
- Propanoate metabolism: 6, 12
- CoA Catabolism: 6, 1
- Purine metabolism: 6, 16
- Glycine and Serine Metabolism: 6, 8
- Taurine and hypotaurine metabolism: 6, 1
- beta-Alanine metabolism: 6, 7
- Fatty Acid Metabolism: 6, 5
- Oxidative Phosphorylation: 6, 115
- Methylglyoxal Metabolism: 6, 6
- Ascorbate and aldarate metabolism: 5, 3
- Histidine metabolism: 5, 7
- Glycerolipid metabolism: 5, 1
- Glutathione metabolism: 5, 2
- Pyrimidine metabolism: 5, 5
- Heme Biosynthesis: 5, 3
- Pyrimidine synthesis: 5, 0
- Methionine and cysteine metabolism: 5, 0
- Glycosphingolipid metabolism: 5, 0
- Intracellular source/sink: 5, 0
- Glyoxylate and dicarboxylate metabolism: 4, 5
- NAD Metabolism: 4, 4
- ROS Detoxification: 4, 2
- Sterol Biosynthesis: 4, 4
- Fatty Acid Degradation: 4, 1
- Thiamine metabolism: 4, 1
- PROTEIN PRODUCTION: 4, 0
- Membrane Lipid Metabolism: 3, 4
- Glycosylphosphatidylinositol (GPI)-anchor biosynthesis: 3, 3
- Limonene and pinene degradation: 3, 4
- Vitamin D: 3, 1
- Galactose metabolism: 3, 2
- Methionine Metabolism: 3, 6
- Heme Degradation: 3, 4
- Hyaluronan metabolism: 3, 5
- Valine, leucine and isoleucine degradation: 3, 2
- TETRAHYDROBIOPTERIN METABOLISM: 3, 2
- Tetrahydrobiopterin: 3, 3
- Riboflavin metabolism: 3, 3
- Vitamin B6 metabolism: 3, 2
- Transport of unknown mechanism: 3, 0
- Alternate Carbon and Nitrogen source, Dipeptide Metabolism: 3, 0
- Phenylalanine metabolism: 3, 0
- Pantothenate and CoA biosynthesis: 3, 0
- Biomass and maintenance functions: 3, 0
- Tyrosine, Tryptophan, and Phenylalanine Metabolism: 2, 2
- Butanoate metabolism: 2, 10
- Threonine and Lysine Metabolism: 2, 1
- C5-Branched dibasic acid metabolism: 2, 2
- (aminomethyl)phosphonate degradation: 2, 4
- Aminosugars metabolism: 2, 2
- D-Alanine metabolism: 2, 2
- Purine synthesis: 2, 0
- Transport, Glycosomal: 2, 0
- Lysine degradation: 2, 0
- Transport, mitochondria: 2, 0
- Glycoprotein Metabolism: 1, 1
- Methionine Salvage: 1, 1
- Proline Metabolism: 1, 0
- Phospholipid Metabolism: 1, 4
- Nucleotides and nucleic acids: 1, 1
- SPERMINE DEGRADATION: 1, 1
- lactose degradation II: 1, 0
- Alanine, aspartate and glutamate metabolism: 1, 0
- Anaplerotic Reactions: 1, 2
- Redox Metabolism: 1, 0
- Pyrimidine Biosynthesis: 1, 1
- IMP Biosynthesis: 1, 1
- Glyoxylate Metabolism: 1, 1
- TCA cycle: 1, 1
- Arachidonic acid metabolism: 1, 0
- ANDROGEN AND ESTROGEN SYNTHESIS AND METABOLISM: 1, 0
- Channel-type facilitator: 1, 0
- Amino acids and related molecules: 1, 0
- One carbon pool by folate: 1, 0
- Cyanoamino acid metabolism: 1, 0
- Folate biosynthesis: 1, 0
- Homogentisate Pathway: 1, 0
- Secondary transporters: 1, 0
- Nucleotide interconversion: 1, 0
- VITAMIN D METABOLISM: 1, 0

Biomass reaction Biomass function: 0.449091 L-Alanine + 0.246927 L-Arginine + 0.208892 L-Asparagine + 0.257573 L-Aspartate + 29.9348 ATP + 0.0869709 Chsterol c + 0.00663211 Cardiolipin + 0.0973551 CTP + 0.0830836 L-Cysteine + 0.0357782 DATP + 0.0251727 DCTP + 0.0251727 DGTP + 0.0357782 DTTP + 0.353207 L-Glutamine + 0.303246 L-Glutamate + 0.47669 Glycine + 0.0256859 Glycogen, structure 2 (glycogenin-1,6-{7[1,4-Glc], 4[1,4-Glc]}) + 0.102935 GTP + 24.7485 H2O + 0.0962165 L-Histidine + 0.220172 L-Isoleucine + 0.427292 L-Leucine + 0.387642 L-Lysine + 0.105583 L-Methionine + 0.00171944 Phosphatidate(2-) + 0.0181769 1-phosphatidyl-1D-myo-inositol(1-) + 0.130186 Phosphatidylcholine + 0.0498637 Phosphatidylethanolamine + 0.0014738 Phosphatidylglycerol(1-) + 0.186721 L-Phenylalanine + 0.22206 L-Proline + 0.0164575 Phosphatidylserine + 0.323 L-Serine + 0.0213701 Sphingomyelin betaine + 0.0108368 Triglyceride + 0.255371 L-Threonine + 0.025173 L-Tryptophan + 0.131253 L-Tyrosine + 0.085376 UTP + 0.322626 L-Valine + 0.0559823 Cholesterol ester => 29.8303 ADP + 29.8303 H+ + 29.8303 Phosphate + 0.512103 Diphosphate

Biomass reaction Biomass for a producing cell line: 0.567734 L-Alanine + 0.312162 L-Arginine + 0.264078 L-Asparagine + 0.32562 L-Aspartate + 29.872 ATP + 0.0347696 Chsterol c + 0.00265142 Cardiolipin + 0.0388163 CTP + 0.105033 L-Cysteine + 0.00133634 DATP + 0.00940217 DCTP + 0.00940217 DGTP + 0.0133634 DTTP + 0.446519 L-Glutamine + 0.383359 L-Glutamate + 0.602624 Glycine + 0.0256859 Glycogen, structure 2 (glycogenin-1,6-{7[1,4-Glc], 4[1,4-Glc]}) + 0.0410411 GTP + 23.406 H2O + 0.121635 L-Histidine + 0.278338 L-Isoleucine + 0.540177 L-Leucine + 0.490052 L-Lysine + 0.133476 L-Methionine + 0.000687405 Phosphatidate(2-) + 0.00726685 1-phosphatidyl-1D-myo-inositol(1-) + 0.0520464 Phosphatidylcholine + 0.0199347 Phosphatidylethanolamine + 0.000589204 Phosphatidylglycerol(1-) + 0.236049 L-Phenylalanine + 0.280725 L-Proline + 0.00657945 Phosphatidylserine + 0.408331 L-Serine + 0.00854346 Sphingomyelin betaine + 0.00433238 Triglyceride + 0.322836 L-Threonine + 0.0318233 L-Tryptophan + 0.165929 L-Tyrosine + 0.0340401 UTP + 0.407859 L-Valine + 0.0223809 Cholesterol ester => 29.8303 ADP + 29.8303 H+ + 29.8303 Phosphate + 0.201108 Diphosphate